Relations of Homo sapiens LINC01060 in Comparative Toxicogenomics Database, through Pathway Commons

LINC01060 is affected by aflatoxin B1 [PMID 30157460]; bisphenol A [PMID 27685785, 31601247]; fulvestrant [PMID 31601247]; sodium arsenite [PMID 29301061].